# The Pseudomonas phage F116 Holin (F116 Holin) Family (TC 1.E.25)

Transporter Classification Database family. Class 1: Channels/Pores; subclass 1.E: Holins. Superfamily: Holin Holin II Superfamily. 14 transport systems.

1.E.25.1.1  Pseudomonas phage F116 holin
  Example: Holin of Pseudomonas phage F116 [Phage]
  Protein: Q5QF60 - Holin - Pseudomonas phage F116 - 2 TMS

1.E.25.1.2  Variovorax paradoxus holin
  Example: Holin of Variovorax paradoxus [Proteobacteria]
  Protein: E6V9V0 - Putative uncharacterized protein - Variovorax paradoxus (strain EPS) - 1 TMS

1.E.25.1.3  hypothetical protein
  Example: Holin of Bordetella bronchiseptica [Proteobacteria]
  Protein: Q7WGT1 - Putative uncharacterized protein - Bordetella bronchiseptica (strain ATCC BAA-588 / NCTC 13252 / RB50) - 2 TMS

1.E.25.1.4  Uncharacterized protein
  Example: Uncharacterized protein of Acidovorax citrulli [Proteobacteria]
  Protein: A1TMX7 - Putative uncharacterized protein - Acidovorax citrulli (strain AAC00-1) - 1 TMS

1.E.25.1.5  Putative holin
  Example: Putative holin of Laribacter hongkongensis [Proteobacteria]
  Protein: C1D824 - Putative uncharacterized protein - Laribacter hongkongensis (strain HLHK9) - 1 TMS

1.E.25.1.7  Holin of 83 aas and 1 TMS
  Example: Holin of Acinetobacter nosocomialis
  Protein: WP_083008638.1 - hypothetical protein - Acinetobacter nosocomialis - 1 TMS

1.E.25.2.1  Serratia NucE (RegA) holin (Berkmen et al. 1997).
  Example: NucE of Serratia marcescens (gbU11698) [Proteobacteria]
  Protein: Q54418 - NucE - Serratia marcescens - 2 TMS - Mitochondrion outer membrane / Single-pass membrane protein
  PMIDs: 8594195

1.E.25.2.2  Putative holin, NucE
  Example: NucE of Erwinia tasmaniensis [γ-Proteobacteria]
  Protein: B2VHA2 - Phage-holin-like protein - Erwinia tasmaniensis (strain DSM 17950 / Et1/99) - 2 TMS

1.E.25.2.3  Putative holin of 100 aas and 2 N-terminal TMSs
  Example: Holin of Pectobacterium atrosepticum
  Protein: WP_039294245.1 - hypothetical protein - Pectobacterium atrosepticum - 1 TMS

1.E.25.2.4  Putative holin and DUF4254 domain-containing protein of 94 aas and 1 or 2 N-terminal TMSs.
  Example: Holin of Raoultella terrigena
  Protein: WP_148250445.1 - DUF4254 domain-containing protein - Raoultella terrigena - 1 TMS

1.E.25.2.5  Putative holin of 97 aas and 1 or 2 TMSs.
  Example: Holin of Yersinia frederiksenii
  Protein: WP_087770102.1 - hypothetical protein - Yersinia frederiksenii - 1 TMS

1.E.25.2.6  Putative holin of 73 aas and 2 TMSs.
  Example: Holin of Pectobacterium zantedeschiae
  Protein: RYC38893.1 - hypothetical protein CLR69_21825 - Pectobacterium zantedeschiae - 2 TMS

1.E.25.2.7  Putative holin of 89 aas and 1 or 2 TMSs (Czajkowski 2019).
  Example: Holin of Dickeya phage BF25/12
  Protein: ALA46464.1 - hypothetical protein BF2512_07 - Dickeya phage BF25/12 - 1 TMS

1.E.25.2.8  Phage holinof 79 aas and 2 TMSs.
  Example: Holin of Chania multitudinisentens
  Substrates: protein
  Protein: WP_236849193.1 - phage holin family protein - Chania multitudinisentens - 2 TMS